Reaction: 8-methyl-3-hydroxy-decanoyl-ACP = 8-methyl-trans-dec-2-enoyl-ACP + H2O
Not balanced or not checked.
Compounds:
- 8-methyl-3-hydroxy-decanoyl-ACP (MNXM1092016; biggM:8m3hdACP)
- 8-methyl-trans-dec-2-enoyl-ACP (MNXM1092022; biggM:8mtd2eACP)
- H2O (WATER; mnx:WATER), H2O, charge 0, SMILES [H]O[H]

The same reaction in each source database:
- BiGG: H2O H2O + 8-methyl-trans-dec-2-enoyl-ACP = 8-methyl-3-hydroxy-decanoyl-ACP

Names: 8-methyl-3-hydroxy-decanoyl-ACP hydro-lyase

Source identifiers: BiGG 8M3HDAL
MetaNetX MNXR154140
